A compound

Properties
* Formula: C22H28O3
* Exact mass: 340.2038
* Mol weight: 340.4559

The compound described above: 17-Hydroxy-3-oxo-17alpha-pregna-1,4-diene-21-carboxylic acid, gamma-lactone
KEGG compound C15090

Cross-references
* PubChem: 17396087
* ChEBI: 79609
* NIKKAJI: J2.792.527H
